3-chlorobenzoate degradation II (via protocatechuate)

Organisms with evidence: Comamonas testosteroni
Source: MetaCyc
The source copy stores no step order; order and directions below are inferred from shared metabolites.

Steps:
1. 3-chlorobenzoate + oxygen + a reduced unknown electron carrier => 5-chlorobenzoate-cis-3,4-diol + an oxidized unknown electron carrier (EC 1.14.12.-; RXN-10421)
   enzyme: 3-chlorobenzoate-4,5-dioxygenase [Comamonas testosteroni], encoded by cbaA (Q44256) + cbaB (Q44257)
2. 5-chlorobenzoate-cis-3,4-diol + NAD+ => 5-chloroprotocatechuate + NADH + H+ (RXN-10423)
   enzyme: 1-carboxy-3-chloro-3-chlorobenzoate-cis-4,5-diol dehydrogenase [Comamonas testosteroni], encoded by cbaC (Q44258)
3. 5-chloroprotocatechuate + oxygen => 6-chloro-2-hydroxy-4-carboxymuconate-6-semialdehyde + H+ (EC 1.13.11.8; RXN-10425)
   enzyme: 5-chloroprotocatechuate 4,5-dioxygenase [Comamonas testosteroni], encoded by PmdA (Q8RNY0) + PmdB (Q8RNX9)
4. 6-chloro-2-hydroxy-4-carboxymuconate-6-semialdehyde => H+ + 2-pyrone-4,6-dicarboxylate + chloride (RXN-10426; spontaneous)
5. 3-chlorobenzoate + oxygen + a reduced unknown electron carrier => 3-chlorobenzoate-cis-3,4-diol + an oxidized unknown electron carrier (EC 1.14.12.-; RXN-10422)
   enzyme: 3-chlorobenzoate-3,4-dioxygenase [Comamonas testosteroni], encoded by cbaA (Q44256) + cbaB (Q44257); cofactors: a Rieske [2Fe-2S] iron-sulfur cluster
6. 3-chlorobenzoate-cis-3,4-diol => protocatechuate + chloride + H+ (RXN-10424; spontaneous)

Genes (5): cbaA, cbaB, cbaC, PmdA, PmdB

Identifier: PWY-6216
Pathway class: 3-Chlorobenzoate Degradation
Expected taxonomic range: Bacteria
Key reactions: 3-chlorobenzoate-3,4-dioxygenase
